Sigirr: innate immunity interactions
Curated in InnateDB. Organism: Mus musculus.

- Stat4 interacts with Sigirr (transcriptional regulation; Sigirr dna). chromatin immunoprecipitation array, CD4-positive helper T cell, PMID 19710469